Pyridoxal 5'-phosphate salvage in Bradyrhizobium sp. (strain BTAi1 / ATCC BAA-1182)

Class: Cofactor metabolism

Sub-pathway: pyridoxal 5'-phosphate from pyridoxamine 5'-phosphate
Step 1 of 1: Pyridoxine/pyridoxamine 5'-phosphate oxidase, gene pdxH (BBta_2463), UniProt A5EEN4, EC 1.4.3.5
  pyridoxamine 5'-phosphate + O2 + H2O = pyridoxal 5'-phosphate + H2O2 + NH4(+) [RHEA:15817]
  pyridoxine 5'-phosphate + O2 = pyridoxal 5'-phosphate + H2O2 [RHEA:15149]
  Cofactors: FMN
  Evidence for the pathway: by sequence model

Sub-pathway: pyridoxal 5'-phosphate from pyridoxine 5'-phosphate
Step 1 of 1: Pyridoxine/pyridoxamine 5'-phosphate oxidase, gene pdxH (BBta_2463), UniProt A5EEN4, EC 1.4.3.5
  pyridoxamine 5'-phosphate + O2 + H2O = pyridoxal 5'-phosphate + H2O2 + NH4(+) [RHEA:15817]
  pyridoxine 5'-phosphate + O2 = pyridoxal 5'-phosphate + H2O2 [RHEA:15149]
  Cofactors: FMN
  Evidence for the pathway: by sequence model
